Reaction: 1,2-Diacyl-sn-glycerol(14:0/20:5(5Z,8Z,11Z,14Z,17Z)) (MNXM1091508) + (6Z,9Z,12Z)-octadecatrienoyl-CoA (MNXM1104071) = Triacylglycerol (14:0/20:5(5Z,8Z,11Z,14Z,17Z)/18:3(6Z,9Z,12Z)) (MNXM1094167) + CoA (MNXM727276)
Not balanced or not checked.

The same reaction in each source database:
- BiGG: Coenzyme A + Triacylglycerol (14:0/20:5(5Z,8Z,11Z,14Z,17Z)/18:3(6Z,9Z,12Z)) = Gamma-linolenoyl-CoA + 1,2-Diacyl-sn-glycerol(14:0/20:5(5Z,8Z,11Z,14Z,17Z))

Names: Acyl-CoA: diacylglycerol acyltransferase (14:0/20:5(5Z,8Z,11Z,14Z,17Z)/18:3(6Z,9Z,12Z))

Source identifiers: BiGG ACOADAGAT_MYRS_EPA_GLNA_c
MetaNetX MNXR154298
